MNXR189304: reaction in the MetaNetX namespace

Reaction: pravastatin lactone + H2O = pravastatin acid + H(+)
Mass and charge balanced.
Compounds:
- pravastatin lactone (MNXM1101972; seedM:cpd33522), C23H34O6, charge 0, SMILES CC[C@H](C)C(=O)O[C@H]1C[C@@H](O)C=C2C=C[C@H](C)[C@H](CCC3C[C@@H](O)CC(=O)O3)[C@H]21
- H2O (WATER; mnx:WATER), H2O, charge 0, SMILES [H]O[H]
- pravastatin acid (MNXM129911; metacycM:CPD-16945), C23H35O7, charge -1, SMILES CC[C@H](C)C(=O)O[C@H]1C[C@@H](O)C=C2C=C[C@H](C)[C@H](CC[C@@H](O)C[C@@H](O)CC(=O)[O-])[C@H]21
- H(+) (MNXM1; mnx:PROTON), H, charge 1, SMILES [H+]

The same reaction in each source database:
- ModelSEED rxn47439: H2O + pravastatin lactone = H+ + pravastatin acid
